Curated chemical-gene interactions, Comparative Toxicogenomics Database
Organism: Equus caballus

The compound binds to protein:
- CHRM2, CHRM3, CHRM4 (PMID 12507038)

Interactions in context:
- methoctramine inhibits the reaction [the compound binds to CHRM3 protein] (PMID 12507038)

Compound: Scopolamine Derivatives (MeSH D012602)
